The α-Latrotoxin (Latrotoxin) Family (TC 1.C.63)
================================================

Transporter Classification Database family. Class 1: Channels/Pores; subclass 1.C: Pore-Forming Toxins (Proteins and Peptides). Superfamily: Ankyrin Repeat Domain-containing (Ank) Superfamily. 4 transport systems.

1.C.63.1.1  Spider venom α-latrotoxin of 1401 aas, α-LTX. It induces massive exocytosis after binding to a surface receptor, latrophilin (LPH). In this process, it first induced membrane depolarization by inhibition of repolarizing K+ channels followed by the appearance of Ca2+ transients. In a second phase, the toxin induced a large inward current and a prominent increase in intracellular calcium ions, reflecting pore formation (Lajus et al. 2006).
Example: α-latrotoxin from Latrodectus mactans [Spiders]
Substrates: ion, inorganic cation, molecule
Protein: P23631 - Alpha-latrotoxin-Lt1a - Latrodectus tredecimguttatus (Mediterranean black widow spider) (Latrodectus mactans tredecimguttatus) - 1 TMS - Secreted
PMIDs: 1977615, 9799228, 1888339, 9792186, 10865132, 18064415, 10625427
Pfam: PF00023

1.C.63.1.2  α-latroinsectotoxin precursor (α-LIT) (1411aas) (Shatursky et al., 2007)Spidersα-LIT of Latrodectus mactans (Q02989)
Substrates: molecule
Protein: Q02989 - Alpha-latroinsectotoxin-Lt1a - Latrodectus tredecimguttatus (Mediterranean black widow spider) (Latrodectus mactans tredecimguttatus) - Secreted
PMIDs: 8477689, 9792186, 10865132, 17764656
Pfam: PF00023

1.C.63.1.3  α-latrocrustotoxin-Lt1a-like protein of 722 aas.
Example: Lt1a of Parasteatoda tepidariorum
Protein: XP_015918646.1 - alpha-latrocrustotoxin-Lt1a-like - Parasteatoda tepidariorum - 3 TMS

1.C.63.1.4  Delta-latroinsectotoxin-Lt1a of 1214 aas and 2 TMSs near the N-terminus. It is an insecticidal presynaptic neurotoxin that induces massive neurotransmitter release at insect (but not vertebrate) neuromuscular junctions. Native toxin forms cation-permeable pores (with high permeability to calcium) in lipid membranes of locust muscle membrane and artificial lipid bilayers (Chen et al. 2021, Dulubova et al. 1996). It may bind to insect neurexin-1 homolog, insect adhesion G protein-coupled receptor L1 homolog, and insect receptor-type tyrosine-protein phosphatase S homolog, and induces neurotransmitter exocytosis both by forming tetrameric pores in membranes and signaling via G protein-coupled receptor. Oligomerization is a process independent of divalent cations (Chen et al. 2021).
Example: Delta-latroinsectotoxin-Lt1a of Latrodectus tredecimguttatus (Mediterranean black widow spider)
Substrates: molecule
Protein: Q25338 - Delta-latroinsectotoxin-Lt1a - Latrodectus tredecimguttatus (Mediterranean black widow spider) (Latrodectus mactans tredecimguttatus) - 3 TMS - Secreted